SusR regulon
Bacteroides coprophilus DSM 18228, RegPrecise 3

Biological process: Starch utilization
Regulator family: [Other]
Regulator locus tag: BACCOPRO_01923
Regulog: SusR - Bacteroidaceae
Regulator type: Transcription factor
Regulation mode: repressor
Size: 4 genes in 1 operons
Method: comparative genomics reconstruction; positions are relative to the first gene's start codon

Regulated operons:
Operon susA-susB-susC-susD
  Site: AATTTATATTTTTA at -88 (score 5.6)
  susA (BACCOPRO_01924): Alpha-amylase (Neopullulanase) SusA (EC 3.2.1.135)
  susB (BACCOPRO_01925): Alpha-glucosidase SusB (EC 3.2.1.20)
  susC (BACCOPRO_01926): SusC, outer membrane protein involved in starch binding
  susD (BACCOPRO_01927): SusD, outer membrane protein
